TPSAB1 (Homo sapiens): relations recorded in Comparative Toxicogenomics Database
This database curates links between chemicals and genes. Its gene-to-gene pairs are inferred by rule, often only because both genes are linked to the same chemical, so the cited papers may not show a direct effect.

TPSAB1 is affected by Aflatoxin B2 alpha [PMID 30157460]; CGP 52608 [PMID 28238834]; Copper [PMID 24690739]; Resveratrol [PMID 23557933]; aflatoxin B1 [PMID 30157460]; all-trans-retinoic acid [PMID 16054129]; benzo[a]pyrene [PMID 27901495]; benzo[e]pyrene [PMID 30157460]; copper(II) sulfate [PMID 19549813]; diazinon [PMID 22964155]; disulfiram [PMID 24690739]; hydralazine [PMID 17183730]; methapyrilene [PMID 30157460]; methotrexate [PMID 24449571]; valproic acid [PMID 17183730, 29154799].
TPSAB1 is in a complex with RORA.